TGFB complex

Organism: Homo sapiens

Subunits:
Transforming growth factor beta-1 (TGFB1, UniProt P01137). Multifunctional protein that controls proliferation, differentiation and other functions in many cell types. Many cells synthesize TGFB1 and have specific receptors for it. It positively and negatively regulates many other growth factors. It plays an important role in bone remodeling as it is a potent stimulator of osteoblastic bone formation, causing chemotaxis, proliferation and differentiation in committed osteoblasts. Can promote either T-helper 17 cells (Th17) or regulatory T-cells (Treg) lineage differentiation in a concentration-dependent manner. At high concentrations, leads to FOXP3-mediated suppression of RORC and down-regulation of IL-17 expression, favoring Treg cell development. At low concentrations in concert with IL-6 and IL-21, leads to expression of the IL-17 and IL-23 receptors, favoring differentiation to Th17 cells.
Transforming growth factor beta-2 (TGFB2, UniProt P61812). TGF-beta 2 has suppressive effects on interleukin-2 dependent T-cell growth.
Transforming growth factor beta-3 (TGFB3, UniProt P10600). Involved in embryogenesis and cell differentiation.

Reactions it takes part in:
TGFBR complex+phosphate+phosphate + TGFB complex => SMAD3-Phosphate complex
[TGFB complex:TGFBR complex+phosphate+phosphate] => SMAD3-Phosphate complex